Automatic matches of the figure's words to Homo sapiens gene names (unchecked): BRAF, HDAC11, SIRT1

Caption: Proposed model for HDAC11 regulation of the MAPK pathway. (A) BRAF acetylated (Ac) at K473, K601, and K680 displays elevated catalytic activity that is at least partially due to enhanced dimerization with ARAF, BRAF, or CRAF and association with partner proteins, such as KSR, which results in phosphorylation (P) of MEK and ERK and ultimately cell proliferation. (B) HDAC11 and SIRT1 deacetylate BRAF to suppress BRAF kinase activity, resulting in reduced cell proliferation without activation of MEK and ERK via phosphorylation. Pharmacological activation of HDAC11 and SIRT1 would maintain BRAF in the deacetylated state to diminish cell proliferation
Paper: HDAC11 Deacetylates BRAF to Regulate Kinase Activity and Cell Proliferation. Augustine C. Madueke, et al. ACS Chem Biol. 2025 Dec 19;20(12). PMC13095052, F7
Pathway figure: HDAC11 regulation of the MAPK pathway
